Pathway figure: Synopsis of the Associations of Oxidative Stress, ROS, and Antioxidants with Diabetes Mellitus
Paper: A Synopsis of the Associations of Oxidative Stress, ROS, and Antioxidants with Diabetes Mellitus. Homer S. Black. Antioxidants (Basel). 2022 Oct;11(10):2003. PMC9598123, F10

Caption: Pro-Inflammatory Leukotrienes (LT) and Prostaglandins (PG) Metabolized from Arachidonic Acid (AA). Isoforms of phospholipase A2 have been reported to be activated by ROS []. phospholipase A2 cleaves AA from cell membrane phospholipids. AA is oxidized through the lipoxygenase pathway to yield leukotrienes, eicosanoid inflammatory mediators, which are released by macrophages and are involved in the inflammatory reactions []. LTB4 is a potent chemotactic agent. The prostaglandins are derived from AA and metabolized through the cyclooxygenase pathway. They are involved in the inflammatory response as well as other pathogenic mechanisms []. PGE2 is a potent pro-inflammatory PG and is involved in all the signs of inflammation, although it also can exert anti-inflammatory effects during neuroinflammation.
